Organism: Escherichia coli K-12 MG1655
Source: RegulonDB 14.5
Location: 1705250-1712158, forward strand
Promoter sequences: the transcription start is the capital letter

Genes in order:
1. ydgK (b1626): DUF2569 domain-containing inner membrane protein YdgK
2. rsxA (b1627): SoxR [2Fe-2S] reducing system protein RsxA
3. rsxB (b1628): SoxR [2Fe-2S] reducing system protein RsxB
4. rsxC (b1629): SoxR [2Fe-2S] reducing system protein RsxC
5. rsxD (b1630): SoxR [2Fe-2S] reducing system protein RsxD
6. rsxG (b1631): SoxR [2Fe-2S] reducing system flavoprotein RsxG
7. rsxE (b1632): SoxR [2Fe-2S] reducing system protein RsxE
8. nth (b1633): endonuclease III

Transcription units:
- ydgK, rsxA, rsxB, rsxC, rsxD, rsxG, rsxE, nth, from promoter ydgKp, start -43 from ydgK, sequence tggcactatgtccaataaagaaagtagcgatcggttataaaagccttataataacgccccTaaaattagatttgcctgttt. Strong evidence, PMID 10637328.
- rsxA, rsxB, rsxC, rsxD, rsxG, rsxE, nth, from promoter rsxAp, start -12 from rsxA, sequence cttacagttaacctgttgtcgcctgctctggattaacggataataggcggcttttttattTcaggccgaaaaatgactgac; repressed by [2Fe-2S] cluster. Unrated evidence, PMID 10637328.

Operon: ydgK-rsxABCDGE-nth
